Lee2010 - Genome-scale metabolic network of Zymomonas mobilis (iZmobMBEL601) (BioModels MODEL1507180031): Reactions with no subsystem (part 2 of 2)
Organism: Zymomonas mobilis
590 reactions.

292. Glycerophospholipid9
   PS → CO2 + PE  (cell)

293. Glycerophospholipid10
   PE + SAM → PNME + SAH  (cell)

294. Glycerophospholipid11
   PNME + SAM → PNDME + SAH  (cell)

295. Glycerophospholipid12
   PNDME + SAM → PC + SAH  (cell)

296. Glycerophospholipid6
   CDPDG + GL3P ⇌ CMP + PGP  (cell)

297. Glycerophospholipid8
   PGP → PG + PI  (cell)

298. Glycerophospholipid7
   CDPDG + PG ⇌ CL + CMP  (cell)

299. Glycerophospholipid13
   2 PG → CL + GL  (cell)

300. Glycerophospholipid17
   ACYCOA + GL3P ⇌ AGL3P + COA  (cell)

301. Glycerophospholipid18
   ACYCOA + AGL3P → COA + PA  (cell)

302. Rxn_Phospholipid3
   AGL3P + 0.1 C140ACP + 0.1 C160ACP + 0.02 C161ACP + 0.78 C181ACP → ACP + PA  (cell)

303. Rxn_Phospholipid2
   0.1 C140ACP + 0.1 C160ACP + 0.02 C161ACP + 0.78 C181ACP + GL3P → ACP + AGL3P  (cell)

304. Rxn_TAGs
   0.408 C120ACP + 0.445 C140ACP + 0.222 C141ACP + 0.556 C160ACP + 0.593 C161ACP + 0.111 C180ACP + 1.112 C181ACP + 0.259 C190ACP + 1.235 GL3P → 3.705 ACP + 1.235 PI + TAG  (cell)

305. Nicotinate6
   ISUCC + T3P2 → PI + QA  (cell)

306. Nicotinate5
   PRPP + QA → CO2 + NAMN + PPI  (cell)

307. Nicotinate2
   ATP + NAMN ⇌ NAAD + PPI  (cell)

308. Nicotinate4
   ATP + NAAD + NH3 → AMP + NAD + PPI  (cell)

309. Nicotinate9
   NAMN → NAMNS + PI  (cell)

310. PHE15
   CHOR + GLN → AN + GLU + PYR  (cell)

311. PHE16
   CHOR ⇌ PHEN  (cell)

312. PHE20
   ASP + PHEN → AG + OA  (cell)

313. PHE21
   AG → CO2 + PHE  (cell)

314. PHE22
   AG + NAD → CO2 + NADH + TYR  (cell)

315. Thiamine6
   C15815 + IMGLY + TYR → THZP  (cell)

316. PHE23
   AG + NADP → CO2 + NADPH + TYR  (cell)

317. Folate7
   CHOR + GLN → ADCHOR + GLU  (cell)

318. Folate9
   ADCHOR → PABA + PYR  (cell)

319. Folate4
   AHHMP + PABA → DHPT  (cell)

320. Folate5
   AHHMD + PABA → DHPT + PPI  (cell)

321. Purine16
   GTP + RTHIO → DGTP + OTHIO  (cell)

322. Purine34
   ATP + RTHIO → DATP + OTHIO  (cell)

323. Purine35
   ADP + RTHIO → DADP + OTHIO  (cell)

324. Pyrimidine4
   RTHIO + UTP → DUTP + OTHIO  (cell)

325. Pyrimidine17
   DUTP → DUMP + PPI  (cell)

326. Pyrimidine18
   ATP + DUMP ⇌ ADP + DUDP  (cell)

327. Pyrimidine14
   CTP + RTHIO → DCTP + OTHIO  (cell)

328. Pyrimidine5
   ATP + DCDP ⇌ ADP + DCTP  (cell)

329. Pyrimidine35
   DCTP → DUTP + NH3  (cell)

330. Pyrimidine15
   CDP + RTHIO → DCDP + OTHIO  (cell)

331. Pyrimidine16
   ATP + DCMP ⇌ ADP + DCDP  (cell)

332. Pyrimidine19
   RTHIO + UDP → DUDP + OTHIO  (cell)

333. Selenoamin5
   ASER + SELD → AC + SCYS  (cell)

334. Fattyacid4
   ACACP + 6 MALACP + 12 NADPH → 6 ACP + C140ACP + 6 CO2 + 12 NADP  (cell)

335. Fattyacid5
   ACACP + 6 MALACP + 11 NADPH → 6 ACP + C141ACP + 6 CO2 + 11 NADP  (cell)

336. Fattyacid6
   ACACP + 7 MALACP + 14 NADPH → 7 ACP + C160ACP + 7 CO2 + 14 NADP  (cell)

337. Fattyacid7
   ACACP + 7 MALACP + 13 NADPH → 7 ACP + C161ACP + 7 CO2 + 13 NADP  (cell)

338. Fattyacid8
   ACACP + 8 MALACP + 16 NADPH → 8 ACP + C180ACP + 8 CO2 + 16 NADP  (cell)

339. Fattyacid9
   ACACP + 8 MALACP + 15 NADPH → 8 ACP + C181ACP + 8 CO2 + 15 NADP  (cell)

340. Fattyacid10
   C181ACP → C190ACP  (cell)

341. Glycolysis17
   DLIPO + NAD → LIPO + NADH  (cell)

342. Transport7
   MAL → HEXT  (cell)

343. TCA6
   FADH2 + FUM ⇌ FAD + SUCC  (cell)

344. TCA7
   ADP + PI + SUCCOA ⇌ ATP + COA + SUCC  (cell)

345. Transport5
   SUCC → HEXT  (cell)

346. Energymetabolism6
   FUM + QH2 → Q + SUCC  (cell)

347. Energymetabolism8
   NADH + Q → NAD + QH2  (cell)

348. Energymetabolism7
   2 FAD + QH2 → 2 FADH2 + 2 HEXT + Q  (cell)

349. Pyrimidine6
   DOROA + Q ⇌ OROA + QH2  (cell)

350. Pyrimidine7
   OROA + PRPP ⇌ OMP + PPI  (cell)

351. Pyrimidine8
   OMP → CO2 + UMP  (cell)

352. LYS12
   ARGSUCC ⇌ ARG + FUM  (cell)

353. ARG1
   ARG → ORN + UREA  (cell)

354. ARG11
   ORN ⇌ NH3 + PRO  (cell)

355. ARG9
   NADP + PRO ⇌ NADPH + PYCA  (cell)

356. ARG12
   NAD + PRO ⇌ NADH + PYCA  (cell)

357. ARG20
   CAP + ORN ⇌ CITR + PI  (cell)

358. LYS11
   ASP + ATP + CITR ⇌ AMP + ARGSUCC + PPI  (cell)

359. ARG10
   ARG + SUCCOA → COA + SUCCARG  (cell)

360. ARG18
   SUCCARG → CO2 + 2 NH3 + SUCCORN  (cell)

361. Transport6
   FUM → HEXT  (cell)

362. Purine39
   ASP + GTP + IMP → ASUC + GDP + PI  (cell)

363. Thiamine1
   AIR → AHM  (cell)

364. Onefolate1
   FTHF ⇌ METHF  (cell)

365. Onefolate6
   ATP + FTHF → ADP + METHF + PI  (cell)

366. CYS22
   HCYS + MTGLU → MET + TGLU  (cell)

367. CYS10
   ATP + 5MTR → ADP + 5MTRP  (cell)

368. CYS11
   5MTRP ⇌ 5MTR1P  (cell)

369. CYS12
   5MTR1P → DKMPP  (cell)

370. CYS13
   DKMPP → FORT + KMB  (cell)

371. CYS14
   GLN + KMB → GLU + MET  (cell)

372. GLY4
   3PSER → PI + SER  (cell)

373. CYS15
   SER → 2AA  (cell)

374. PHE9
   INDOLE + SER → TRP  (cell)

375. DALA1
   ALA ⇌ DALA  (cell)

376. DALA2
   ATP + 2 DALA → AA + ADP + PI  (cell)

377. Peptidoglycan5
   DALA + PPEPTIDO → PEPTIDO  (cell)

378. Biotin1
   ALA + CHCOA ⇌ AONA + CO2 + COA  (cell)

379. Biotin2
   AONA + SAM ⇌ DANNA + SAMOB  (cell)

380. Biotin3
   ATP + CO2 + DANNA ⇌ ADP + DTB + PI  (cell)

381. Biotin4
   DTB + 2 SAM + S → BT + 2 DA + 2 MET  (cell)

382. Biotin5
   ATP + BT → B5AMP + PPI  (cell)

383. Purine2
   GLN + PRPP → GLU + PPI + PRAM  (cell)

384. Pyrimidine3
   2 ATP + CO2 + GLN → 2 ADP + CAP + GLU + PI  (cell)

385. Pyrimidine2
   ASP + CAP → CAASP + PI  (cell)

386. Pyrimidine1
   CAASP ⇌ DOROA  (cell)

387. Pyrimidine12
   ATP + GLN + UTP → ADP + CTP + GLU + PI  (cell)

388. Pyrimidine11
   ATP + CDP ⇌ ADP + CTP  (cell)

389. Pyrimidine32
   CTP → NH3 + UTP  (cell)

390. PGLUCCON2
   G1P + UTP ⇌ PPI + UDPG  (cell)

391. PGLUCCON1
   2 NAD + UDPG ⇌ 2 NADH + UDPGLC  (cell)

392. AMINUSUC10
   UDPGLC → UDPIDU  (cell)

393. Sphingolipid1
   ACSPG + UDPG → GLUCM + UDP  (cell)

394. Pyrimidine10
   ATP + UDP ⇌ ADP + UTP  (cell)

395. Pyrimidine33
   ATP + NH3 + UTP → ADP + CTP + PI  (cell)

396. Rxn_RNA
   0.667 ATP + 0.718 CTP + 0.929 GTP + 0.786 UTP → 1.24 ADP + 1.24 PI + 3.1 PPI + RNA  (cell)

397. Pyrimidine34
   UTP → PPI + UMP  (cell)

398. HIS5
   GLN + PRLP → AICAR + DIMGP + GLU  (cell)

399. HIS6
   DIMGP → IMACP  (cell)

400. Glutathione7
   ICIT + NADP → AKG + CO2 + NADPH  (cell)

401. Sulfur6
   LLCT → HCYS + NH3 + PYR  (cell)

402. AMINUSUC4
   GA6P → GA1P  (cell)

403. PPP7
   NADP + bDG6P ⇌ D6PGL + NADPH  (cell)

404. PPP5
   D6PGL → D6PGC  (cell)

405. PPP4
   D6PGC → 2KD6PG  (cell)

406. PPP3
   2KD6PG → PYR + T3P1  (cell)

407. PPP6
   D6PGC + NADP → CO2 + NADPH + RL5P  (cell)

408. PPP10
   RL5P ⇌ X5P  (cell)

409. PPP11
   RL5P ⇌ R5P  (cell)

410. PPP12
   R5P ⇌ R1P  (cell)

411. Purine1
   ATP + R5P ⇌ AMP + PRPP  (cell)

412. Purine21
   GN + PRPP → GMP + PPI  (cell)

413. Purine24
   PRPP + XAN → PPI + XMP  (cell)

414. HIS1
   ATP + PRPP ⇌ PPI + PRBATP  (cell)

415. HIS2
   PRBATP → PPI + PRBAMP  (cell)

416. HIS3
   PRBAMP → PRFP  (cell)

417. HIS4
   PRFP → PRLP  (cell)

418. Riboflavin5
   RL5P → DB4P + FORT  (cell)

419. Riboflavin6
   A6RP + DB4P → D8RL + PI  (cell)

420. Riboflavin7
   2 D8RL → A6RP + RIBFLV  (cell)

421. Riboflavin8
   ATP + RIBFLV → ADP + FMN  (cell)

422. Riboflavin9
   ATP + FMN → FAD + PPI  (cell)

423. Riboflavin10
   FMN → PI + RIBFLV  (cell)

424. Glycolysis20
   G6P ⇌ G1P  (cell)

425. SUC4
   ATP + G1P → ADPGLC + PPI  (cell)

426. SUC5
   ADPGLC → ADP + GLYCOGEN  (cell)

427. SUC6
   GLYCOGEN + PI → G1P  (cell)

428. Streptomycin1
   G6P → I3P  (cell)

429. INOP1
   I3P → INSTOL + PPI  (cell)

430. Glycolysis6
   FDP → F6P + PI  (cell)

431. Glycolysis21
   ATP + bDGLC → ADP + bDG6P  (cell)

432. PPP1
   GLCNDL → GLCN  (cell)

433. PPP2
   ATP + GLCN → ADP + D6PGC  (cell)

434. PPP13
   GLUC + NADP ⇌ NADPH + 2kGLUC  (cell)

435. FRUMAN1
   FADH2 + SOB → FAD + SOT  (cell)

436. Transport12
   SOT → HEXT  (cell)

437. FRUMAN2
   MAN6P ⇌ MAN1P  (cell)

438. FRUMAN5
   NADP + S6P ⇌ NADPH + SB1P  (cell)

439. GLAC1
   LCTS → GLAC + GLC  (cell)

440. GLAC2
   RAF → FRU + MELI  (cell)

441. GLAC3
   ST → FRU + G6GG  (cell)

442. ASCB1
   g14l ⇌ guln  (cell)

443. SUC1
   SUC → GLC + LEVAN  (cell)

444. SUC2
   SUC → FRU + GLC  (cell)

445. SUC7
   SUC6P → FRU + G6P  (cell)

446. AMINUSUC8
   CTB → 2 NAGA  (cell)

447. GLX3
   FORGLU → FORT + GLU  (cell)

448. BUT2
   NAD + SUCCSAL → NADH + SUCC  (cell)

449. BUT3
   NADP + SUCCSAL → NADPH + SUCC  (cell)

450. BUT4
   BUTAL + NADH ⇌ NAD + 1BOH  (cell)

451. BUT5
   BUTAL + NADPH ⇌ NADP + 1BOH  (cell)

452. C5B3
   ATP + COA + ITCN ⇌ ADP + ITCNCOA + PI  (cell)

453. INOP3
   I4P → INSTOL + PPI  (cell)

454. INOP4
   IP → INSTOL + PPI  (cell)

455. INOP5
   IHKP → IPKP + PI  (cell)

456. Energymetabolism2
   PPI → 2 PI  (cell)

457. Energymetabolism3
   ATP + PPI ⇌ ADP + PPPI  (cell)

458. Energymetabolism5
   NADP + RFEDX ⇌ NADPH + OFRDX  (cell)

459. Energymetabolism9
   NADH + 0.5 O2 → NAD  (cell)

460. Respiration1
   NADPH + NAD ⇌ NADH + NADP  (cell)

461. Methane1
   H2O2 + METHANOL → FALD  (cell)

462. Methane3
   HMGT + NAD → FMGT + NADH  (cell)

463. Nitrogen1
   H2CO3 ⇌ CO2  (cell)

464. Nitrogen4
   16 ATP + N2 + 8 RFEDX → 16 ADP + 2 NH3 + 8 OFRDX + 16 PI  (cell)

465. Nitrogen6
   RCN → NH3 + RCO2  (cell)

466. Glycerophospholipid14
   G3PC → CHO + GL3P  (cell)

467. Glycerophospholipid15
   G3PE → ETHA + GL3P  (cell)

468. Sphingolipid2
   bGALbGLCM → GLAC + GLUCM  (cell)

469. Purine25
   GN → NH3 + XAN  (cell)

470. Purine31
   AMP → ADN + PI  (cell)

471. Purine33
   AMP + ATP ⇌ 2 ADP  (cell)

472. Purine41
   ARIB → AMP + R5P  (cell)

473. Purine42
   ITP → IMP + PPI  (cell)

474. Purine43
   GTP → GMP + PPI  (cell)

475. Purine45
   pppGpp ⇌ PI + ppGpp  (cell)

476. Purine44
   ppGpp ⇌ GDP + PPI  (cell)

477. Purine50
   XTP → PPI + XMP  (cell)

478. Pyrimidine13
   ATP + CMP ⇌ ADP + CDP  (cell)

479. Pyrimidine25
   CMP ⇌ CYTD + PI  (cell)

480. Pyrimidine24
   CYTD → NH3 + URI  (cell)

481. Pyrimidine26
   DCMP ⇌ DC + PI  (cell)

482. Pyrimidine27
   DC → DU + NH3  (cell)

483. Pyrimidine28
   ATP + DU → ADP + DUMP  (cell)

484. GLY10
   ATP + HSER → ADP + PHSER  (cell)

485. GLY9
   PHSER → PI + THR  (cell)

486. VAL1
   THR → NH3 + OBUT  (cell)

487. GLY11
   HSER + NAD ⇌ ASPSA + NADH  (cell)

488. GLY12
   HSER + NADP ⇌ ASPSA + NADPH  (cell)

489. GLY15
   DGLY + NAD ⇌ HPYR + NADH  (cell)

490. GLY16
   DGLY + NADP ⇌ HPYR + NADPH  (cell)

491. CYS7
   SAM ⇌ CO2 + DSAM  (cell)

492. CYS17
   CYST → NH3 + PYR + TCYS  (cell)

493. CYS21
   3SLALA → ALA + SO2  (cell)

494. VAL14
   R2MM → 2MM  (cell)

495. VAL13
   2MM → E3MM  (cell)

496. VAL12
   E3MM + NAD → CO2 + NADH + OBUT  (cell)

497. LYS5
   NS26DP → D26PIM + SUCC  (cell)

498. LYS6
   D26PIM ⇌ MDAP  (cell)

499. LYS7
   MDAP → CO2 + LYS  (cell)

500. ARG13
   NAD + SUCCGLU5SAL → NADH + SUCCGLU  (cell)

501. ARG14
   NADH + PYRRHCAR → HPRO + NAD  (cell)

502. ARG15
   NADPH + PYRRHCAR → HPRO + NADP  (cell)

503. ARG17
   AGMAT → NCPTRC + NH3  (cell)

504. ARG19
   NCPTRC → CO2 + NH3 + PTRC  (cell)

505. TYR1
   DHPEG + NAD ⇌ DHMA + NADH  (cell)

506. TRP1
   IDPYR → CO2 + IDACAL  (cell)

507. TRP2
   IDACTN → IAC + NH3  (cell)

508. PHE5
   ATP + SME → ADP + SME5P  (cell)

509. Selenoamin1
   SLLCT → NH3 + PYR + SHCYS  (cell)

510. Selenoamin2
   ADSHCYS → ADN + SHCYS  (cell)

511. Selenoamin3
   ATP + SMET → ADSMET + PI + PPI  (cell)

512. Selenoamin4
   SMET → MTSEL + NH3 + OBUT  (cell)

513. Selenoamin6
   ATP + SELNT ⇌ ADSELNT + PPI  (cell)

514. Selenoamin7
   ADSELNT + ATP → ADP + 3PADSELNT  (cell)

515. Cyanoamin1
   APRCN → ALA + NH3  (cell)

516. Cyanoamin2
   ACYABUT → GLU + NH3  (cell)

517. Thiamine4
   AMPMPM + ATP → ADP + AHMPP  (cell)

518. Thiamine7
   THMPP → PI + THMP  (cell)

519. Riboflavin1
   GTP → D6RP5P + FORT + PPI  (cell)

520. Riboflavin2
   D6RP5P → A6RP5P + NH3  (cell)

521. Riboflavin3
   A6RP5P + NADPH → A6RP5P2 + NADP  (cell)

522. Riboflavin4
   A6RP5P2 → A6RP + PI  (cell)

523. Vitamin3
   O2 + PYRDX ⇌ H2O2 + PL  (cell)

524. Vitamin1
   NH3 + O2 + PL ⇌ H2O2 + PDLA  (cell)

525. Nicotinate1
   ATP + NAD → ADP + NADP  (cell)

526. Nicotinate3
   ATP + NMN ⇌ NAD + PPI  (cell)

527. Nicotinate7
   ATP + NAD → ADP + NADP  (cell)

528. Nicotinate8
   NMN → PI + RNAM  (cell)

529. Pantothenate9
   COA → ACP + PAP  (cell)

530. Pantothenate13
   ATP + PNCYS → ADP + 4PPNCYS  (cell)

531. Pantothenate14
   ATP + PTT → ADP + 4PPNTE  (cell)

532. Folate10
   GTP → FAPNTP  (cell)

533. Folate11
   FAPNTP → DAPMNTP + FORT  (cell)

534. Folate12
   DAPMNTP → AHTD  (cell)

535. Folate1
   AHTD → DHP + 3 PI  (cell)

536. Folate2
   DHP → AHHMP + GLAL  (cell)

537. Folate3
   AHHMP + ATP → AHHMD + AMP  (cell)

538. Folate14
   AHTD → PPPI + PYTHP  (cell)

539. Folate13
   DATPTHOPAOPM → AHTD  (cell)

540. Porphyrin6
   PPIX → PTH  (cell)

541. Ubiquinone1
   OPP + 4HBZ → O4HBZ + PPI  (cell)

542. Ubiquinone2
   O4HBZ → CO2 + 2OPPP  (cell)

543. Ubiquinone3
   NADPH + O2 + 2OPPP → NADP + 2O6H  (cell)

544. Ubiquinone4
   SAM + 2O6H → SAH + 2OPMP  (cell)

545. Ubiquinone5
   NADPH + O2 + 2OPMP → NADP + 2OPMB  (cell)

546. Ubiquinone6
   SAM + 2OPMB → SAH + 2OPMMB  (cell)

547. Ubiquinone7
   NADPH + O2 + 2OPMMB → NADP + 2OMHMB  (cell)

548. Ubiquinone8
   SAM + 2OMHMB → QH2 + SAH  (cell)

549. Ubiquinone9
   PPPP + 4HB → H3PPBZ + PPI  (cell)

550. Ubiquinone10
   NADPH + O2 + PPPH → NADP + PP6HPH  (cell)

551. Ubiquinone11
   PP6HPH + SAM → PP6MPH + SAH  (cell)

552. Ubiquinone12
   O2 + PP6MPH → PP6M14BQ  (cell)

553. Ubiquinone13
   PP6M14BQ + SAM → PP3M6M14BQ + SAH  (cell)

554. Ubiquinone14
   NADPH + O2 + PP3M6M14BQ → NADP + PP3M5H6M14BQ  (cell)

555. Ubiquinone15
   PP3M5H6M14BQ + SAM → Q + SAH  (cell)

556. Ubiquinone16
   DMQ + SAM → MQ + SAH  (cell)

557. Ubiquinone17
   SAM + 2P14NQ → PQ + SAH  (cell)

558. Siderophore1
   ICHOR → DHDHBZ + PYR  (cell)

559. Terpenoid23
   HEPPP + IPP → OPPPI + PPI  (cell)

560. Xenobiotics1
   DCLCMBO → DCLOHE  (cell)

561. Xenobiotics2
   CMBO → 2MAC  (cell)

562. Xenobiotics3
   NPHP → NPH + PI  (cell)

563. Xenobiotics4
   CLPOL + NAD → CLAALD + NADH  (cell)

564. Xenobiotics5
   NADH + O2 + VAN → DHBZ + FALD + NAD  (cell)

565. Xenobiotics6
   SULLAC → HSO3 + 2MAC  (cell)

566. Xenobiotics7
   ATP + HC2H + RFD → ADP + C2H4 + OFD + PI  (cell)

567. Xenobiotics8
   COA + EO + NAD → ACCOA + NADH  (cell)

568. Xenobiotics9
   CLCMBO → CLMAC  (cell)

569. Xenobiotics10
   PAMN → ACAC  (cell)

570. Xenobiotics11
   BZNIT → BZ + NH3  (cell)

571. Xenobiotics12
   ODHFAC → OAP  (cell)

572. Xenobiotics13
   HMNAPTH + NAD → NADH + NAPTHAH  (cell)

573. Xenobiotics14
   NAD + NAPTHM → NADH + NAPTHAH  (cell)

574. Xenobiotics15
   FMUCLAC → HFA + 2MAC  (cell)

575. Transport3
   ATP ⇌ ADP + PI + SLF  (cell)

576. Sulfur1
   ATP + SLF → APS + PPI  (cell)

577. Sulfur2
   APS + ATP ⇌ ADP + PAPS  (cell)

578. Transport4
   ATP ⇌ ADP + 2 PI  (cell)

579. Transport10
   ATP → ADP + PI  (cell)

580. Transport19
   →

581. Transport21
   → NAM + R5P  (cell)

582. ALA1
   ASP + O2 → H2O2 + NH3 + OA  (cell)

583. ALA3
   ASP → ALA + CO2  (cell)

584. ALA4
   ASP + ATP + NH3 → AMP + ASN + PPI  (cell)

585. Cyanoamin5
   ASN → ASP + NH3  (cell)

586. ALA5
   ASP → DASP  (cell)

587. GLY14
   ASP + ATP → ADP + BASP  (cell)

588. GLY13
   BASP + NADPH → ASPSA + NADP + PI  (cell)

589. Nicotinate10
   ASP + O2 → H2O2 + ISUCC  (cell)

590. Pantothenate5
   ASP → CO2 + bALA  (cell)